SEC61A1 (Sec61 alpha 1 subunit (S. cerevisiae))
Signalling relations curated in SPIKE. Organism: Homo sapiens.

- Interacts with: TNFRSF1A (Y2H) [PMID 14743216, 17145710]; TNFRSF1B (Y2H) [PMID 14743216, 17145710]; CFTR (Y2H) [PMID 17145710]; AP1S1 (Y2H) [PMID 17145710, 17353931]; PRKAB1 (Y2H) [PMID 17145710, 17353931]; PTP4A3 (Y2H) [PMID 17145710, 17353931]; TSC22D1 (Y2H) [PMID 17145710, 17353931]; NDN (Y2H) [PMID 17145710, 17353931]